Reaction: NADH (MNXM10) + 3-hydroxyphenylacetate (MNXM1363626) + H(+) (MNXM1) + O2 (MNXM735438) = 3,4-dihydroxyphenylacetate (MNXM645) + NAD(+) (MNXM8) + H2O (WATER)
Mass and charge balanced.
Compounds:
- NADH (MNXM10; chebi:57945), C21H27N7O14P2, charge -2, SMILES NC(=O)C1=CN([C@@H]2O[C@H](COP(=O)([O-])OP(=O)([O-])OC[C@H]3O[C@@H](N4C=NC5=C4N=CN=C5N)[C@H](O)[C@@H]3O)[C@@H](O)[C@H]2O)C=CC1
- 3-hydroxyphenylacetate (MNXM1363626; chebi:58149), C8H7O3, charge -1, SMILES O=C([O-])CC1=CC(O)=CC=C1
- H(+) (MNXM1; mnx:PROTON), H, charge 1, SMILES [H+]
- O2 (MNXM735438; chebi:15379), O2, charge 0, SMILES O=O
- 3,4-dihydroxyphenylacetate (MNXM645; chebi:17612), C8H7O4, charge -1, SMILES O=C([O-])CC1=CC=C(O)C(O)=C1
- NAD(+) (MNXM8; chebi:57540), C21H26N7O14P2, charge -1, SMILES NC(=O)C1=CC=C[N+]([C@@H]2O[C@H](COP(=O)([O-])OP(=O)([O-])OC[C@H]3O[C@@H](N4C=NC5=C4N=CN=C5N)[C@H](O)[C@@H]3O)[C@@H](O)[C@H]2O)=C1
- H2O (WATER; mnx:WATER), H2O, charge 0, SMILES [H]O[H]

The same reaction in each source database:
- KEGG: 3-Hydroxyphenylacetate + Oxygen + NADH + H+ <=> 3,4-Dihydroxyphenylacetate + NAD+ + H2O
- ModelSEED: NADH + O2 + H+ + 3-Hydroxyphenylacetate = H2O + NAD + Homoprotocatechuate
- VMH: O2 + h + Nicotinamide adenine dinucleotide - reduced + 3-Hydroxyphenylacetate => Water + Nicotinamide adenine dinucleotide + (3,4-dihydroxyphenyl)acetate

Names: 3-hydroxyphenylacetate,NADH:oxygen oxidoreductase (3-hydroxylating); 3-Hydroxyphenylacetate,NADH:oxygen oxidoreductase (3-hydroxylating); R03299; 4-hydroxyphenylacetate 3-monooxygenase
EC numbers: 1.14.13.3 (Transferred entry: 1.14.14.9); 1.14.14.9 (4-hydroxyphenylacetate 3-monooxygenase)
Source identifiers: KEGG R03299, ModelSEED rxn02363, VMH 3HPHACOX
MetaNetX MNXR198849
